MNXR186320: phenylalanine N-monooxygenase

Reaction: CO2 + N-benzylformamide + 2 Flavin + 3 H2O = 2 Reduced flavin + 2 O2 + L-phenylalanine
Not balanced or not checked.
Compounds:
- CO2 (MNXM13; chebi:16526), CO2, charge 0, SMILES O=C=O
- N-benzylformamide (MNXM3065; chebi:41117), C8H9NO, charge 0, SMILES O=CNCC1=CC=CC=C1
- Flavin (MNXM729101; seedM:cpd11630), C12H9N4O2*, charge 0, SMILES [*]N1C2=CC(C)=C(C)C=C2N=C2C(=O)NC(=O)N=C21
- H2O (WATER; mnx:WATER), H2O, charge 0, SMILES [H]O[H]
- Reduced flavin (MNXM728242; seedM:cpd21035), C12H11N4O2*, charge 0, SMILES [*]N1C2=CC(C)=C(C)C=C2NC2C(=O)NC(=O)N=C21
- O2 (MNXM735438; chebi:15379), O2, charge 0, SMILES O=O
- L-phenylalanine (MNXM741664; chebi:58095), C9H11NO2, charge 0, SMILES [NH3+][C@@H](CC1=CC=CC=C1)C(=O)[O-]
EC numbers: 1.14.14.40 (phenylalanine N-monooxygenase)

The same reaction in each source database:
- ModelSEED rxn45467: 2 O2 + L-Phenylalanine + 2 Reduced flavin = 3 H2O + CO2 + 2 H+ + N-Benzylformamide + 2 Flavin
